# mitofissin
KEGG ortholog K28529
Symbol: ATG44

[Functional classification]
KEGG Orthology (KO) > Brite Hierarchies > Protein families: genetic information processing > Mitochondrial biogenesis
Mitochondrial biogenesis > Mitochondrial quality control factors > Mitophagy factors > Autophagy-related proteins

[Genes in model organisms]
Saccharomyces cerevisiae (budding yeast): ATG44
Schizosaccharomyces pombe (fission yeast): atg44

[References]
Fukuda T et al. The mitochondrial intermembrane space protein mitofissin drives mitochondrial fission required for mitophagy. Mol Cell 83:2045-2058.e9 (2023) PMID:37192628
